Gluconeogenesis in Xylella fastidiosa (strain M12)

Class: Carbohydrate biosynthesis

Member: Glucose-6-phosphate isomerase, gene pgi (Xfasm12_0200), UniProt B0U1Q5, EC 5.3.1.9
  alpha-D-glucose 6-phosphate = beta-D-fructose 6-phosphate [RHEA:11816]
  Location: Cytoplasm
  Function: Catalyzes the reversible isomerization of glucose-6-phosphate to fructose-6-phosphate.
  Evidence for the pathway: by sequence model
Member: Triosephosphate isomerase, gene tpiA (Xfasm12_0267), UniProt B0U1W3, EC 5.3.1.1
  D-glyceraldehyde 3-phosphate = dihydroxyacetone phosphate [RHEA:18585]
  Location: Cytoplasm
  Function: Involved in the gluconeogenesis. Catalyzes stereospecifically the conversion of dihydroxyacetone phosphate (DHAP) to D-glyceraldehyde-3-phosphate (G3P).
  Evidence for the pathway: by sequence model
